RHEA:73775: preechinulin + dimethylallyl diphosphate = tardioxopiperazine B + diphosphate

Left side:
- preechinulin: CHEBI:193003; formula C19H23N3O2, charge 0; SMILES C=CC(C)(C)c1[nH]c2ccccc2c1C[C@@H]1NC(=O)[C@H](C)NC1=O
- dimethylallyl diphosphate [prenyl diphosphate(3−)]: CHEBI:57623; formula C5H9O7P2, charge -3; SMILES CC(C)=CCOP(=O)([O-])OP(=O)([O-])[O-]
Right side:
- tardioxopiperazine B: CHEBI:193006; formula C24H31N3O2, charge 0; SMILES C=CC(C)(C)c1[nH]c2c(CC=C(C)C)cccc2c1C[C@@H]1NC(=O)[C@H](C)NC1=O
- diphosphate [diphosphate(3−)]: CHEBI:33019; formula HO7P2, charge -3; SMILES O=P([O-])([O-])OP(=O)([O-])O
Reaction SMILES (left to right): C=CC(C)(C)C1=C(C[C@@H]2NC(=O)[C@H](C)NC2=O)C2=CC=CC=C2N1.CC(C)=CCOP(=O)([O-])OP(=O)([O-])[O-]>>C=CC(C)(C)C1=C(C[C@@H]2NC(=O)[C@H](C)NC2=O)C2=CC=CC(CC=C(C)C)=C2N1.O=P([O-])([O-])OP(=O)([O-])O
Status: approved, chemically balanced.

Enzymes curated in Swiss-Prot (3 proteins, 3 organisms):
- Aspergillus ruber (Eurotium rubrum): echPT2, Echinulin prenyltransferase 2 (A0A2D1VNM2; physiological direction left-to-right; experimental; PMID:29072465, PMID:33381959)
- Aspergillus ruber (strain CBS 135680): echPT2, Echinulin prenyltransferase 2 (A0A017SPL2; physiological direction left-to-right; experimental; PMID:29072465, PMID:33381959)
- Aspergillus cristatus (Chinese Fuzhuan brick tea-fermentation fungus) (Eurotium cristatum): criF, Prenyltransferase criF (A0A1E3B0S1; physiological direction left-to-right; by similarity)

Literature: PMID:29072465, PMID:33381959
